COPS9
Organism: Homo sapiens
Identifier: Q8WXC6
Protein name: COP9 signalosome complex subunit 9

Regulation collected from pathway and interaction resources:
- Signalling regulators without a cited paper, each inhibits COPS9: PRKAB1, TEK [Wang]

Intercellular roles and location: intracellular